Organism: Homo sapiens

Regulation collected from pathway and interaction resources:
FOXP3 (Forkhead box protein P3) regulates transcription of [this gene product] [HTRIdb; PMID 20554955]
SMARCA4 (SWI/SNF-related matrix-associated actin-dependent regulator of chromatin subfamily A member 4) regulates transcription of [this gene product] [PAZAR; PMID 19505939]

Intercellular roles and location: ecm, extracellular, intracellular, secreted

Target: CA6
Identifier: P23280
Protein name: Carbonic anhydrase 6